vicianin bioactivation

Source: MetaCyc pathway diagram

Identifier: PWY-7093

Processes:
1. R-vicianin + H2O => vicianose + (R)-mandelonitrile
   catalysed by: vicianin hydrolase; vicianin hydrolase (inhibited by D-glucono-1,5-lactone, castanospermine, Ag2+, p-chloromercuriphenylsulfonate, Hg2+, Cu2+)
2. (R)-mandelonitrile => hydrogen cyanide + benzaldehyde
   catalysed by: (R)-mandelonitrile lyase (inhibited by diethylpyrocarbonate); mandelonitrile lyase (inhibited by 4-hydroxybenzyl alcohol, benzoate, benzyl alcohol)
